Malonyl-CoA biosynthesis in Neisseria meningitidis serogroup C (strain 053442)

Class: Lipid metabolism

Sub-pathway: malonyl-CoA from acetyl-CoA
Step 1 of 1: Acetyl-coenzyme A carboxylase carboxyl transferase subunit alpha, gene accA (NMCC_1058), UniProt A9LZ61, EC 2.1.3.15
  N(6)-carboxybiotinyl-L-lysyl-[protein] + acetyl-CoA = N(6)-biotinyl-L-lysyl-[protein] + malonyl-CoA [RHEA:54728]
  Location: Cytoplasm
  Evidence for the pathway: by sequence model
